Organism: Homo sapiens
Source: Almen2009, functional category of intercellular communication
Parent category: ion channel

Members (6):
P2RX1, P2RX2, P2RX3, P2RX4, P2RX5, P2RX7

Category: atp gated